Reaction: NAD+ + 3-Methylbenzyl alcohol <-> NADH + H+ + 3-Methylbenzaldehyde (SABIO-RK)

Candida tenuis: aldehyde reductase (EC 1.1.1.21).
  NADH + 3-Methylbenzaldehyde + H+ => NAD+ + 3-Methylbenzyl alcohol; rate law Michaelis-Menten; recombinant; pH 7, 25 °C; concentration(unknown compound) 2e-08 M, concentration(NADH) 0.0002 M, kcat 11.3 ± 1.2 s^-1, kcat/Km(3-Methylbenzaldehyde) 788 M^-1 s^-1, Km(3-Methylbenzaldehyde) 0.0144 ± 0.0022 M, concentration(3-Methylbenzaldehyde) 0.00288 to 0.072 M